PTK6 Regulates Proteins Involved in RNA Processing

Organism: Homo sapiens
Source: Reactome R-HSA-8849468

Parent pathway: Signaling by PTK6

PTK6 binds and phosphorylates several nuclear RNA-binding proteins, including SAM68 family members (KHDRSB1, KHDRSB2 and KHDRSB3) (Derry et al. 2000, Haegebarth et al. 2004, Lukong et al. 2005) and SFPQ (PSF) (Lukong et al. 2009). The biological role of PTK6 in RNA processing is not known.
PMID: 10913193, 15471878, 16179349, 19439179

Steps in order:

Step 1: PTK6 translocates to the nucleus
PTK6 can localize to the nucleus. The mechanism of PTK6 (BRK) nuclear translocation is unknown (Derry et al. 2000).
Equation: p-Y342-PTK6 [cytosol] => p-Y342-PTK6 [nucleoplasm]
Where:
  p-Y342-PTK6: with O4'-phospho-L-tyrosine at 342
PMID: 10913193
Follows, from another pathway: ERBB2 promotes PTK6 autophosphorylation (in ERBB2 Activates PTK6 Signaling)
Leads to: step 2, step 5, step 7, step 6

Step 2: PTK6 binds KHDRBS1
PTK6 (BRK) associates with the RNA binding protein KHDRBS1 (SAM68) in the nucleus, where PTK6 and KHDRBS1 colocalize in the SAM68-SLM nuclear bodies (SNBs) (Derry et al. 2000).
Equation: KHDRBS1 + p-Y342-PTK6 => p-Y342-PTK6:KHDRBS1
Takes place in: nucleoplasm
Where:
  p-Y342-PTK6:KHDRBS1 = complex of KHDRBS1, p-Y342-PTK6
PMID: 10913193
Leads to: step 3

Step 3: PTK6 phosphorylates KHDRBS1
PTK6 phosphorylates KHDRBS1 (SAM68) on tyrosine residues Y435, Y440 and Y443, located within the nuclear localization signal (NLS) of KHDRBS1 (Lukong et al. 2005). PTK6-mediated phosphorylation inhibits the interaction of KHDRBS1 with RNA (Derry et al. 2000, Coyle et al. 2003).
Equation: p-Y342-PTK6:KHDRBS1 + 3 ATP => 3 ADP + p-Y435,Y440,Y443-KHDRBS1 + p-Y342-PTK6
Takes place in: nucleoplasm
Enzyme or catalyst: p-Y342-PTK6:KHDRBS1, protein tyrosine kinase activity (active unit: p-Y342-PTK6) (EC 2.7.10.2)
Where:
  p-Y435,Y440,Y443-KHDRBS1: with O4'-phospho-L-tyrosine at 435, O4'-phospho-L-tyrosine at 440, O4'-phospho-L-tyrosine at 443
PMID: 10913193, 16179349, 12482964
Leads to: step 4

Step 4: Phosphorylated KHDRBS1 translocates to the cytosol
PTK6 (BRK) mediated phosphorylation of nuclear localization signal (NLS) of the RNA binding protein KHDRBS1 (SAM68) results in nuclear exclusion of KHDRBS1 and interferes with the antiproliferative role of KHDRBS1 (Lukong et al. 2005).
Equation: p-Y435,Y440,Y443-KHDRBS1 [nucleoplasm] => p-Y435,Y440,Y443-KHDRBS1 [cytosol]
PMID: 16179349

Step 5: PTK6 phosphorylates KHDRBS2
Nuclear PTK6 (BRK) phosphorylates the RNA binding protein KHDRSB2 (SLM1) on an unknown tyrosine residue, thus inhibiting its interaction with RNA. KDRSB2 is a SAM68 (KHDRSB1) family member whose function has been poorly studied (Haegebarth et al. 2004).
Equation: KHDRBS2 + ATP => p-Y-KHDRBS2 + ADP
Takes place in: nucleoplasm
Enzyme or catalyst: p-Y342-PTK6, protein tyrosine kinase activity (active unit: p-Y342-PTK6) (EC 2.7.10.2)
Where:
  p-Y-KHDRBS2: with O4'-phospho-L-tyrosine
PMID: 15471878

Step 6: PTK6 phosphorylates KHDRBS3
Nuclear PTK6 (BRK) phosphorylates the RNA binding protein KHDRSB3 (SLM2) on an unknown tyrosine residue, thus inhibiting its interaction with RNA. KDRSB3 is a SAM68 (KHDRSB1) family member whose function has been poorly studied (Haegebarth et al. 2004).
Equation: SLM2 (KHDRBS3) + ATP => ADP + p-Y-SLM2 (KHDRBS3)
Takes place in: nucleoplasm
Enzyme or catalyst: p-Y342-PTK6, protein tyrosine kinase activity (active unit: p-Y342-PTK6) (EC 2.7.10.2)
Where:
  p-Y-SLM2 (KHDRBS3): with O4'-phospho-L-tyrosine
PMID: 15471878

Step 7: PTK6 phosphorylates SFPQ
PTK6 (BRK) binds a large RNA processing nuclear complex that contains SFPQ (PSF) and phosphorylates SFPQ on C-terminal tyrosine residues. PTK6 also phosphorylates at least two additional SFPQ-associated unidentified proteins.
PTK6-mediated phosphorylation disrupts SFPQ binding to RNA and may promote the relocalization of SFPQ to the cytosol and cell cycle arrest (Lukong et al. 2009).
Equation: SFPQ + ATP => ADP + p-Y-SFPQ
Takes place in: nucleoplasm
Enzyme or catalyst: p-Y342-PTK6, protein tyrosine kinase activity (active unit: p-Y342-PTK6) (EC 2.7.10.2)
Where:
  p-Y-SFPQ: with O4'-phospho-L-tyrosine
PMID: 19439179

Genes (5): KHDRBS1, KHDRBS2, KHDRBS3, PTK6, SFPQ